Candidate Homo sapiens genes, from OCR of the figure and alias matching: PTEN, MYC, ATM

Caption: Regulation of the oxidative arm of the pentose phosphate pathway, adapted from Jiang et al. (). AMPK, AMP-activated protein kinase; ATM, ataxia telangiectasia mutated protein kinase; mTORC1, mammalian target of rapamycin1; MYC, myelocytomatosis oncogene cellular homologue; PI3K, phosphoinositide 3 kinase; PTEN, phosphatase and tensin homologue.
Paper: Proline Metabolism in Cell Regulation and Cancer Biology: Recent Advances and Hypotheses. James M. Phang. Antioxid Redox Signal. 2019 Feb 1;30(4):635-649. PMC6338564, F6
Pathway figure: Proline Metabolism in Cell Regulation and Cancer Biology: Recent Advances and Hypotheses
